Arylacetamide deacetylase (gene AADAC, UniProt P22760, HMDBP00536, locus 3q25.1)

Organism: Homo sapiens
Type: enzyme
EC: 3.-.-.-, 3.1.1.6, 3.5.1.76, 3.1.1.79
Location: Endoplasmic reticulum membrane; Single-pass type II membrane protein; Single-pass type II membrane protein; Microsome membrane
General function: Involved in hydrolase activity
Specific function: Arylacetamide deacetylation is an important enzyme activity in the metabolic activation of arylamine substrates to ultimate carcinogens. Displays major serine hydrolase activity in liver microsomes. Hydrolyzes also flutamide, which is an antiandrogen drug used for the treatment of prostate cancer that occasionally causes severe hepatotoxicity. Displays cellular triglyceride lipase activity in liver. Increases intracellular fatty acids derived from hydrolysis of newly formed triglyceride stores.
Domains: Abhydrolase_3 (PF07859)

Associated metabolites:
Ecgonine; Aniline; 3-Aminosalicylic acid; Water; DG(22:6(4Z,7Z,10Z,13Z,16Z,19Z)/22:6(4Z,7Z,10Z,13Z,16Z,19Z)/0:0); Diacylglycerol

Gene Ontology:
Biological process: positive regulation of triglyceride catabolic process
Cellular component: integral to membrane; endoplasmic reticulum membrane
Component: membrane part; intrinsic to membrane; integral to membrane; cell part
Function: catalytic activity; hydrolase activity, acting on ester bonds; hydrolase activity; carboxylesterase activity
Molecular function: triglyceride lipase activity; serine hydrolase activity; retinyl-palmitate esterase activity; deacetylase activity; carboxylesterase activity
Process: metabolic process

References:
PMID 19159218, PMID 14702039, PMID 15489334, PMID 12721789, PMID 8063807, PMID 2043131, PMID 17936933, PMID 19339378